Organism: Escherichia coli O9:H4 (strain HS)

Regulator: Arginine repressor, gene argR (EcHS_A3426), UniProt A8A546
  Location: Cytoplasm
  Function: Regulates arginine biosynthesis genes.

Sub-pathway: L-ornithine from N(2)-acetyl-L-ornithine (linear)
Step 1 of 1: Acetylornithine deacetylase, gene argE (EcHS_A4191), UniProt A8A765, EC 3.5.1.16
  N(2)-acetyl-L-ornithine + H2O = L-ornithine + acetate [RHEA:15941]
  Cofactors: Zn(2+), Co(2+), glutathione
  Location: Cytoplasm
  Evidence for the pathway: by sequence model

Sub-pathway: L-arginine from L-ornithine and carbamoyl phosphate
Step 1 of 3: Ornithine carbamoyltransferase, gene argI (EcHS_A4510), UniProt A8A810, EC 2.1.3.3
  carbamoyl phosphate + L-ornithine = L-citrulline + phosphate + H(+) [RHEA:19513]
  Location: Cytoplasm
  Function: Reversibly catalyzes the transfer of the carbamoyl group from carbamoyl phosphate (CP) to the N(epsilon) atom of ornithine (ORN) to produce L-citrulline.
  Evidence for the pathway: by sequence model
Step 2 of 3: Argininosuccinate synthase, gene argG (EcHS_A3364), UniProt A8A4Y7, EC 6.3.4.5
  L-citrulline + L-aspartate + ATP = 2-(N(omega)-L-arginino)succinate + AMP + diphosphate + H(+) [RHEA:10932]
  Location: Cytoplasm
  Evidence for the pathway: by sequence model
Step 3 of 3: Argininosuccinate lyase, gene argH (EcHS_A4194), UniProt A8A768, EC 4.3.2.1
  2-(N(omega)-L-arginino)succinate = fumarate + L-arginine [RHEA:24020]
  Location: Cytoplasm
  Evidence for the pathway: by sequence model

Sub-pathway: N(2)-acetyl-L-ornithine from L-glutamate
Step 2 of 4: Acetylglutamate kinase, gene argB (EcHS_A4193), UniProt A8A767, EC 2.7.2.8
  N-acetyl-L-glutamate + ATP = N-acetyl-L-glutamyl 5-phosphate + ADP [RHEA:14629]
  Location: Cytoplasm
  Function: Catalyzes the ATP-dependent phosphorylation of N-acetyl-L-glutamate.
  Evidence for the pathway: by sequence model

Pathway: L-arginine biosynthesis (amino-acid biosynthesis) in Escherichia coli O9:H4 (strain HS).
